proline dehydrogenase
EC 1.5.5.2
Class: Oxidoreductases > Acting on the CH-NH group of donors > With a quinone or similar compound as acceptor
Systematic name: L-proline:quinone oxidoreductase
Also called: L-proline dehydrogenase; L-proline:(acceptor) oxidoreductase

Reaction:
- L-proline + a quinone = (S)-1-pyrroline-5-carboxylate + a quinol

Reactions in KEGG:
- L-Proline + Quinone <=> (S)-1-Pyrroline-5-carboxylate + Hydroquinone (R01253)

Substrates:
- L-proline; quinone

Products:
- (S)-1-pyrroline-5-carboxylate; quinol

Pathways:
- Arginine and proline metabolism (map00330)
- Metabolic pathways (map01100)
- Biosynthesis of secondary metabolites (map01110)

Comment:
- A flavoprotein (FAD). The electrons from L-proline are transferred to the FAD cofactor, and from there to a quinone acceptor [3]. In many organisms, ranging from bacteria to mammals, proline is oxidized to glutamate in a two-step process involving this enzyme and EC 1.2.1.88, L-glutamate gamma-semialdehyde dehydrogenase. Both activities are carried out by the same enzyme in enterobacteria.

Orthologs:
- RHH-type transcriptional regulator, proline utilization regulon repressor / proline dehydrogenase / delta 1-pyrroline-5-carboxylate dehydrogenase (putA, K13821): E. coli putA
- proline dehydrogenase (PRODH, fadM, K00318): human PRODH; budding yeast PUT1; Arabidopsis ERD5, AT5G38710

History:
- EC 1.5.5.2 created 1980 as EC 1.5.99.8, transferred 2013 to EC 1.5.5.2

References:
- Scarpulla RC and Soffer RL. Membrane-bound proline dehydrogenase from Escherichia coli. Solubilization, purification, and characterization. J Biol Chem 253:5997-6001 (1978) PMID:355248
- Brown ED and Wood JM. Redesigned purification yields a fully functional PutA protein dimer from Escherichia coli. J Biol Chem 267:13086-92 (1992) PMID:1618807
- Moxley MA et al. Steady-state kinetic mechanism of the proline:ubiquinone oxidoreductase activity of proline utilization A (PutA) from Escherichia coli. Arch Biochem Biophys 516:113-20 (2011) PMID:22040654
